# IL23R
Type: protein
Organism: Homo sapiens
Identifier: Q5VWK5
Protein name: Interleukin-23 receptor

Curated causal relations that act on it:
IL23A (Interleukin-23 subunit alpha) up-regulates IL23R by binding.
  Evidence (PMID 12023369; Homo sapiens, T-lymphocyte): We identify a novel member of the hemopoietin receptor family as a subunit of the receptor for il-23, il-23r.